Organism: Pseudomonas aeruginosa PAO1
Location: Cytoplasmic
General function: regulation of transcription, DNA-templated
Specific function: sequence-specific DNA binding transcription factor activity

Gene Ontology
Function: sequence-specific DNA binding transcription factor activity
Process: regulation of transcription, DNA-templated

Protein: probable transcriptional regulator (PA4185)